2-(benzylaminocarbonyl)-3-(3,4-dihydroxystyryl)acrylonitrile
Oryctolagus cuniculus, Comparative Toxicogenomics Database, MeSH C530802

Interactions in context:
- [2-(benzylaminocarbonyl)-3-(3,4-dihydroxystyryl)acrylonitrile co-treated with PRL protein] inhibits the reaction [Promegestone results in increased phosphorylation of HLTF protein] (PMID 20562009)
- 2-(benzylaminocarbonyl)-3-(3,4-dihydroxystyryl)acrylonitrile inhibits the reaction [[Promegestone co-treated with PRL protein] results in increased expression of HLTF mRNA] (PMID 20562009)
- 2-(benzylaminocarbonyl)-3-(3,4-dihydroxystyryl)acrylonitrile inhibits the reaction [[Promegestone co-treated with PRL protein] results in increased localization of and results in increased phosphorylation of and results in increased activity of JAK2 protein] (PMID 20562009)
